Reaction: ADP + Phosphate + 3-Hydroxypropanoyl-CoA <-> ATP + Coenzyme A + 3-Hydroxypropanoate (SABIO-RK)